Caption: Transformation of androgens, progestins and glucocorticoids into 5α-dihydroderivatives by 5α-reductases and tetrahydro-metabolites (neurosteroids) by 3α-hydroxysteroid dehydrogenases. The rate limiting step in this pathway is the catalysis by 5α-reductases.
Paper: The Dark Side of 5α-Reductase Inhibitors' Therapy: Sexual Dysfunction, High Gleason Grade Prostate Cancer and Depression. Abdulmaged M. Traish, et al. Korean J Urol. 2014 Jun;55(6):367-379. PMC4064044, F1
Pathway figure: Transformation of androgens, progestins and glucocorticoids into 5Alpha-dihydroderivatives by 5Alpha-reductases and tetrahydro-metabolites (neurosteroids) by 3Alpha-hydroxysteroid dehydrogenases
